Ortholog: phenylpyruvate tautomerase
KEGG ortholog K07253
Symbol: MIF
EC: 5.3.2.1

Reactions catalysed:
* Phenylpyruvate <=> 2-Hydroxy-3-phenylpropenoate (R01378)
* 3-(4-Hydroxyphenyl)pyruvate <=> 2-Hydroxy-3-(4-hydroxyphenyl)propenoate (R03342)

Pathways:
* Tyrosine metabolism (map00350)
* Phenylalanine metabolism (map00360)
* Metabolic pathways (map01100)

Diseases:
* Rheumatoid arthritis (H00630)
* Juvenile idiopathic arthritis (H01672)

Functional classification:
* KEGG Orthology (KO) > Brite Hierarchies > Protein families: signaling and cellular processes > Exosome
* Enzymes > 5. Isomerases > 5.3  Intramolecular oxidoreductases > 5.3.2  Interconverting keto- and enol-groups > 5.3.2.1  phenylpyruvate tautomerase
* Exosome > Exosomal proteins > Exosomal proteins of breast milk

Genes in model organisms:
* Homo sapiens (human): MIF
* Mus musculus (house mouse): Mif
* Caenorhabditis elegans (nematode): mif-1
* Arabidopsis thaliana (thale cress): AT5G57170
* Rattus norvegicus (rat): Mifl1, Mifl4, Mifl3, Mifl2, Mif
* Danio rerio (zebrafish): mif
* Oryza sativa japonica (Japanese rice): 4341957, 4349563, 4351273

Cross-references:
* GO: 0050178

References:
* Suzuki M et al. Xenopus laevis macrophage migration inhibitory factor is essential for axis formation and neural development. J Biol Chem 279:21406-14 (2004) doi:10.1074/jbc.M311416200
